A lipid-related gene of Mus musculus (LIPID MAPS Proteome Database).

Similarity: Contains HECT (E6AP-type E3 ubiquitin-protein ligase) domain.
Similarity: Contains PABC domain.
GO function: ligase activity (IEA); RNA binding (IEA); ubiquitin-protein transferase activity (IBA); ubiquitin-ubiquitin ligase activity (IEA); zinc ion binding (IEA)
GO process: cellular response to DNA damage stimulus (IEA); negative regulation of double-strand break repair (IEA); negative regulation of histone H2A K63-linked ubiquitination (IEA); positive regulation of canonical Wnt signaling pathway (IEA); positive regulation of catenin import into nucleus (IEA); positive regulation of protein import into nucleus, translocation (IEA); progesterone receptor signaling pathway (IBA); protein polyubiquitination (IEA); protein ubiquitination involved in ubiquitin-dependent protein catabolic process (IBA)
GO component: cytoplasm (IBA); membrane (IEA); nucleus (IBA)
Domains: E3 ubiquitin ligase EDD, ubiquitin-associated domain; HECT; Polyadenylate-binding protein/Hyperplastic disc protein; Regulator of chromosome condensation 1/beta-lactamase-inhibitor protein II; Zinc finger, N-recognin; Zinc finger, N-recognin, metazoa

Name of this entry: Ubr5, ubiquitin protein ligase E3 component n-recognin 5 (Mus musculus).